Cupric chloride (USP)
KEGG drug D03612
Also called: Cupric chloride dihydrate

Properties:
- Formula: CuCl2. 2H2O
- Exact mass: 168.8884
- Mol weight: 170.48

Efficacy:
- Supplement (copper)

Comment:
- Component of Cupric chloride in plastic container (TN)
- Product: D03612<US>

Cross-references:
- CAS: 10125-13-0
- PubChem: 47205871
- NIKKAJI: J98.657G
